all-cis-5,8,11,14,17-icosapentaenoate (Homo sapiens): relations recorded in HumanCyc
These relations were computed from reaction records, so a cited paper may support only one of the underlying steps.

all-cis-5,8,11,14,17-icosapentaenoate is produced from (5Z,8Z,11Z,14Z,17Z)-icosapentaenoyl-CoA(4-).